# calsyntenin 2
KEGG ortholog K22660
Symbol: CLSTN2

Functional classification
* KEGG Orthology (KO) > Brite Hierarchies > Protein families: signaling and cellular processes > Cell adhesion molecules
* Cell adhesion molecules > Cadherins > Cadherin related

Genes in model organisms
* Homo sapiens (human): CLSTN2
* Mus musculus (house mouse): Clstn2
* Rattus norvegicus (rat): Clstn2
* Danio rerio (zebrafish): clstn2a, clstn2b

References
* Hintsch G et al. The calsyntenins--a family of postsynaptic membrane proteins with distinct neuronal expression patterns. Mol Cell Neurosci 21:393-409 (2002) PMID:12498782
